C22orf28: innate immunity interactions
Curated in InnateDB. Organism: Homo sapiens.

BMI1 interacts with C22orf28 (physical association). coimmunoprecipitation, epithelial cell, prostate gland, PMID 24457600; affinity chromatography technology, PMID 24457600